MBP (Homo sapiens): relations recorded in Comparative Toxicogenomics Database
Pathway Commons computed the links between genes from records about chemicals. Many just mean that two genes share a chemical or a treatment in the cited papers.

MBP has its expression controlled by NOG [PMID 27188386].
MBP has its state changed by AQP7 [PMID 11972053, 32406909]; AQP9 [PMID 11972053, 19341753, 32406909]; AS3MT [PMID 28537708, 32406909]; CTSB; CTSL [PMID 23968587, 32406909]; GSTO1 [PMID 16930657, 32406909]; PNP [PMID 12928150, 19248796, 32406909]; SLCO1B1 [PMID 16479312, 32406909].
MBP is affected by (R,R,R)-alpha-tocopherol [PMID 14645110]; 2,2',4,4'-Tetrabromodiphenyl ether [PMID 33969458]; 2,3,7,8-tetrachlorodibenzodioxine [PMID 19770486, 19933214, 20106945, 21632981, 26238291]; 2-palmitoylglycerol [PMID 37199045]; 6alpha-methylprednisolone [PMID 18509235]; Arsenic [PMID 32525701]; FR900359 [PMID 37730182]; Manganese [PMID 17175027]; Octicizer [PMID 33969458]; Zinc deficiency [PMID 18593933]; acrolein [PMID 32699268]; aflatoxin B1 [PMID 27153756]; all-trans-retinoic acid [PMID 7579340, 21934132, 33167477]; alpha-pinene [PMID 32699268]; arsenite(3-) [PMID 32406909]; benzo[a]pyrene [PMID 20064835, 22228805, 27901495]; benzo[a]pyrene diol epoxide I [PMID 19150397, 20018196]; benzo[e]pyrene [PMID 30157460]; bis(2-ethylhexyl) phthalate [PMID 31163220]; bisphenol A [PMID 27685785, 37581432]; bisphenol F [PMID 31601247]; bortezomib [PMID 20977926]; butanal [PMID 26079696]; butyric acid [PMID 22927334]; clozapine [PMID 17266109, 17346280].
MBP is affected by cocaine [PMID 15009677, 19217266]; dexamethasone [PMID 25047013]; dorsomorphin [PMID 27188386]; doxorubicin [PMID 29803840]; fonofos [PMID 22847954]; formaldehyde [PMID 23649840]; fulvestrant [PMID 31601247]; indometacin [PMID 11071371]; irinotecan [PMID 18927307]; ivermectin [PMID 32959892]; lead(0) [PMID 32458983]; leflunomide [PMID 28988120]; malathion [PMID 37047231]; manganese(II) chloride [PMID 17175027]; methapyrilene [PMID 30157460]; methotrexate [PMID 9552059, 17400583]; methyl methanesulfonate [PMID 23649840]; nickel atom [PMID 25583101]; ochratoxin A [PMID 22124623]; ozone [PMID 32699268]; parathion [PMID 22847954]; pentanal [PMID 26079696]; phenylmercury acetate [PMID 26272509, 27188386]; silicon dioxide [PMID 23806026, 25895662]; sodium dichromate [PMID 17685462].
MBP is affected by tamoxifen [PMID 14645110]; terbufos [PMID 22847954]; testosterone [PMID 33359661]; trichostatin A [PMID 22927334, 24935251]; urethane [PMID 28818685]; ursodeoxycholic acid [PMID 18422935]; valproic acid [PMID 24935251, 25979313, 26272509, 27188386]; volatile organic compound [PMID 32699268]; vorinostat [PMID 27188386].
MBP is in a complex with G3BP1.